Reactions and enzymes of one metabolic pathway
- staphylopine dehydrogenase (EC 1.5.1.52): staphylopine + NADP+ + H2O = (2S)-2-amino-4-{[(1R)-1-carboxy-2-(1H-imidazol-4-yl)ethyl]amino}butanoate + pyruvate + NADPH + H+
   note: natural substrates
   ids: MetaCyc RXN-19816; BRENDA BR52510
- D-histidine 2-aminobutanoyltransferase (EC 2.5.1.152): S-adenosyl-L-methionine + D-histidine = N-[(3S)-3-amino-3-carboxypropyl]-D-histidine + S-methyl-5'-thioadenosine
   note: natural substrates
   ids: MetaCyc RXN-19817; BRENDA BR52690
- amino-acid racemase (EC 5.1.1.10) [Escherichia coli K-12 ygeA; Bacillus subtilis subsp. subtilis str. 168 racX]; histidine racemase (EC 5.1.1.24): L-histidine = D-histidine
   note: natural substrates
   ids: MetaCyc RXN-19818; BRENDA BR52703
Gene names in square brackets are Swiss-Prot proteins with that EC number.

Pathway: staphylopine biosynthesis (MetaCyc pathway; reactions matched in BKMS-react)